RAS superfamily GTPases
Signalling relations curated in SPIKE. Organism: Homo sapiens.

Family with members: Rho GTPases, Rab GTPases, Ras GTPases